Pathway figure: Cannabinoid 1 receptor (CB1R) actions in Beta-cells
Paper: Endocannabinoids in the Islets of Langerhans: the ugly, the bad, and the good facts. Isabel González-Mariscal, et al. Am J Physiol Endocrinol Metab. 2018 Aug 1;315(2):E174-E179. PMC6139496, F2
Automatic matches of the figure's words to Homo sapiens gene names (unchecked): GLP1R, CNR1, ADCY1, ADCY2, ADCY3, ADCY4, ADCY5, ADCY6, ADCY7, ADCY8, ADCY9, ADCY10, AKT1, AKT2, AKT3, BAD, ATP8A2, MAPK1, MAPK3, MAPK11, MAPK12, MAPK13, MAPK14, MAPK8, MAPK9, MAPK10, CASP1, CASP2, CASP4, CASP5, CASP6, CASP8, CASP9, CASP10, CASP12, CASP14, CASP3, CASP7, ELL, EPB41

Caption: Cannabinoid 1 receptor (CB1R) actions in β-cells. Activation of CB1R downregulates glucagon-like peptide (GLP)-1R and insulin receptor (IR) activation, which, in turn, diminishes GLP-1-mediated insulin secretion, and also reduces Akt phosphorylation and its downstream signaling pathways. Activation of CB1R activates the MAPK pathway and induces caspase 3 cleavage and expression of transcription factors that would lead to a metabolic shift in β-cells. Direct or indirect CB1R action on mitochondria in β-cells remains to be determined, but together with CB1R induction of ceramide synthesis, the metabolic shift induces increased intracellular oxidative stress. Altogether, chronic overactivation of the endocannabinoid system (ECS) in β-cells leads to reduced function, i.e., decreased insulin secretion, reduced proliferation, activated resident macrophages, and reduced β-cell viability.
